Complex: Synaptotagmin-sodium channel complex  (Syt1-Scn2a-Scn1b)
Organism: Rattus norvegicus
Source: CORUM 5.0

Subunits:
1. Scn1b
2. Scn2a
3. Syt1